NrdR regulon
Sphingopyxis alaskensis RB2256, RegPrecise 3

Biological process: Deoxyribonucleotide biosynthesis
Effector: Deoxyribonucleotides
Regulator family: NrdR
Regulator locus tag: Sala_0789
Regulog: NrdR - Sphingomonadales
Regulator type: Transcription factor
Regulation mode: repressor
Size: 3 genes in 1 operons
Method: comparative genomics reconstruction; positions are relative to the first gene's start codon

Regulated operons:
Operon nrdA-Sala_1774-nrdB
  Sites: GCACTATGGGTGGTGG at -143 (score 4.6); CCCCAATAAATAGTGT at -111 (score 4.4)
  nrdA (Sala_1773): Ribonucleotide reductase of class Ia (aerobic), alpha subunit (EC 1.17.4.1)
  Sala_1774: protein of unknown function DUF559
  nrdB (Sala_1775): Ribonucleotide reductase of class Ia (aerobic), beta subunit (EC 1.17.4.1)
